Gabra5-Gabrb3-GABRP complex
Organism: Mammalia
Source: CORUM 5.0

Subunits:
- GABRP
- Gabra5
- Gabrb3